Non-canonical polycomb repressive complex 1.5, RING1-YAF2-CKIIA1-A2 variant
Organism: Homo sapiens
Complex Portal accession: CPX-7585
Also called: ncPRC1.5 complex; Non-canonical PRC1 complex

Acts as a transcriptional activator. Lacks ubiquitin ligase activity potentially due to phosphorylation by casein kinase 2. The neuronal transcription factor AUTS2, recruits the EP300 transcriptional co-activator to promote gene activation.

Properties: The RING1 and PCGF component associate through extensive contacts between partially hydrophilic surfaces of their RING fingers, forming a heterodimeric RING ubiquitin ligase.

Gene Ontology: chromatin (GO:0000785); heterochromatin formation (GO:0031507); PRC1 complex (GO:0035102); positive regulation of DNA-templated transcription (GO:0045893)

Components:
- the complex Casein kinase II complex, CSNK2A1-CNSK2A2 variant (CPX-2437)
- RING1 (E3 ubiquitin-protein ligase RING1, UniProt Q06587)
- PCGF5 (Polycomb group RING finger protein 5, UniProt Q86SE9)
- YAF2 (YY1-associated factor 2, UniProt Q8IY57)
- AUTS2 (Autism susceptibility gene 2 protein, UniProt Q8WXX7)

All protein subunits: AUTS2, CSNK2A1, CSNK2A2, CSNK2B, PCGF5, RING1, YAF2
EC: 2.7.11.1
Rhea reactions: RHEA:17989, RHEA:46608
Evidence: biological system reconstruction evidence based on inference from background scientific knowledge used in manual assertion (ECO:0005547)
References: PMID 22325352, PMID 25519132, PMID 33202645, PMID 35431798